# The Integral Membrane Phosphodiesterase, PAP2 or PgpB (PAP2) Family (TC 9.B.196)

Transporter Classification Database family. Class 9: Incompletely Characterized Transport Systems; subclass 9.B: Putative transport proteins.

Subfamilies 1 and 2 of this family have been moved to subfamilies 9.B.105.5 and 6, respectively.